# TRF2-Rap1 complex III

Organism: Homo sapiens

## Subunits
Telomeric repeat-binding factor 2 (TERF2, UniProt Q15554). Binds the telomeric double-stranded 5'-TTAGGG-3' repeat and plays a central role in telomere maintenance and protection against end-to-end fusion of chromosomes. In addition to its telomeric DNA-binding role, required to recruit a number of factors and enzymes required for telomere protection, including the shelterin complex, TERF2IP/RAP1 and DCLRE1B/Apollo. Component of the shelterin complex (telosome) that is involved in the regulation of telomere length and protection. Shelterin associates with arrays of double-stranded 5'-TTAGGG-3' repeats added by telomerase and protects chromosome ends; without its protective activity, telomeres are no longer hidden from the DNA damage surveillance and chromosome ends are inappropriately processed by DNA repair pathways. Together with DCLRE1B/Apollo, plays a key role in telomeric loop (T loop) formation by generating 3' single-stranded overhang at the leading end telomeres: T loops have been proposed to protect chromosome ends from degradation and repair. Required both to recruit DCLRE1B/Apollo to telomeres and activate the exonuclease activity of DCLRE1B/Apollo. Preferentially binds to positive supercoiled DNA. Together with DCLRE1B/Apollo, required to control the amount of DNA topoisomerase (TOP1, TOP2A and TOP2B) needed for telomere replication during fork passage and prevent aberrant telomere topology. Recruits TERF2IP/RAP1 to telomeres, thereby participating in to repressing homology-directed repair (HDR), which can affect telomere length.
Telomeric repeat-binding factor 2-interacting protein 1 (TERF2IP, UniProt Q9NYB0). Acts both as a regulator of telomere function and as a transcription regulator. Involved in the regulation of telomere length and protection as a component of the shelterin complex (telosome). In contrast to other components of the shelterin complex, it is dispensible for telomere capping and does not participate in the protection of telomeres against non-homologous end-joining (NHEJ)-mediated repair. Instead, it is required to negatively regulate telomere recombination and is essential for repressing homology-directed repair (HDR), which can affect telomere length. Does not bind DNA directly: recruited to telomeric double-stranded 5'-TTAGGG-3' repeats via its interaction with TERF2. Independently of its function in telomeres, also acts as a transcription regulator: recruited to extratelomeric 5'-TTAGGG-3' sites via its association with TERF2 or other factors, and regulates gene expression. When cytoplasmic, associates with the I-kappa-B-kinase (IKK) complex and acts as a regulator of the NF-kappa-B signaling by promoting IKK-mediated phosphorylation of RELA/p65, leading to activate expression of NF-kappa-B target genes.